quinelorane
Homo sapiens, Comparative Toxicogenomics Database, MeSH C047726

Interactions in context:
- quinelorane binds to and results in increased activity of DRD2 protein (PMID 10728880)
- quinelorane binds to and results in increased activity of DRD3 protein (PMID 10728880)
